EC 2.2.1.10: 2-amino-3,7-dideoxy-D-threo-hept-6-ulosonate synthase

Other names: ADH synthase
Class: Transferases (EC 2.-.-.-) > Transferring aldehyde or ketonic groups (EC 2.2.-.-) > Transketolases and transaldolases (EC 2.2.1.-)
Reaction catalysed:
- 1-deoxy-D-threo-hexo-2,5-diulose 6-phosphate + L-aspartate 4-semialdehyde = 2,3-dioxopropyl phosphate + 2-amino-2,3,7-trideoxy-D-lyxo-hept-6-ulosonate
Rhea reactions: 1-deoxy-D-threo-hexo-2,5-diulose 6-phosphate + L-aspartate 4-semialdehyde = 2,3-dioxopropyl phosphate + 2-amino-2,3,7-trideoxy-D-lyxo-hept-6-ulosonate (RHEA:25952)
Comments:
- The enzyme plays a key role in an alternative pathway of the biosynthesis of 3-dehydroquinate (DHQ), which is involved in the canonical pathway for the biosynthesis of aromatic amino acids.
- The enzyme can also catalyze the cleavage of fructose-1,6-bisphosphate to glyceraldehyde-3-phosphate and dihydroxyacetone phosphate.
- Formerly EC 4.1.2.n5.

Swiss-Prot proteins (12 in 11 organisms):
- Aquifex aeolicus (strain VF5): aroA' (O67506)
- Archaeoglobus fulgidus (strain ATCC 49558 / DSM 4304 / JCM 9628 / NBRC 100126 / VC-16): aroA' (O30009), AF_0108 (O30128)
- Halobacterium salinarum (strain ATCC 700922 / JCM 11081 / NRC-1) (Halobacterium halobium): aroA' (Q9HSB8)
- Methanocaldococcus jannaschii (strain ATCC 43067 / DSM 2661 / JAL-1 / JCM 10045 / NBRC 100440) (Methanococcus jannaschii): aroA' (Q57843)
- Methanococcus aeolicus (strain ATCC BAA-1280 / DSM 17508 / OCM 812 / Nankai-3): aroA' (A6UTT2)
- Methanococcus maripaludis (strain C5 / ATCC BAA-1333): aroA' (A4FYB3)
- Methanococcus maripaludis (strain C6 / ATCC BAA-1332): aroA' (A9A799)
- Methanococcus maripaludis (strain C7 / ATCC BAA-1331): aroA' (A6VJZ0)
- Methanococcus maripaludis (strain DSM 14266 / JCM 13030 / NBRC 101832 / S2 / LL): aroA' (Q6LZE3)
- Methanococcus vannielii (strain ATCC 35089 / DSM 1224 / JCM 13029 / OCM 148 / SB): aroA' (A6USC8)
- Methanothermobacter thermautotrophicus (strain ATCC 29096 / DSM 1053 / JCM 10044 / NBRC 100330 / Delta H) (Methanobacterium thermoautotrophicum): aroA' (O26679)
